Reaction: L-glutamate 5-semialdehyde + guanidine = 5-hydroxy-L-arginine
Mass and charge balanced.
Compounds:
- L-glutamate 5-semialdehyde (MNXM1093051; chebi:58066), C5H9NO3, charge 0, SMILES [NH3+][C@@H](CCC=O)C(=O)[O-]
- guanidine (MNXM2828; chebi:30087), CH6N3, charge 1, SMILES [H]N([H])C(N([H])[H])=[N+]([H])[H]
- 5-hydroxy-L-arginine (MNXM727824; chebi:231271), C6H15N4O3, charge 1, SMILES NC(=[NH2+])NC(O)CC[C@H]([NH3+])C(=O)[O-]

The same reaction in each source database:
- KEGG: 5-Hydroxy-L-arginine <=> Guanidine + L-Glutamate 5-semialdehyde
- MetaCyc: 5-hydroxy-L-arginine => guanidinium + L-glutamate 5-semialdehyde
- Rhea: 5-hydroxy-L-arginine = guanidine + L-glutamate 5-semialdehyde

Names: 2-oxoglutarate/L-arginine monooxygenase/decarboxylase (succinate-forming)
EC numbers: 1.14.20.7 (2-oxoglutarate/L-arginine monooxygenase/decarboxylase (succinate-forming))
Source identifiers: KEGG R10082, MetaCyc RXN-12536, Rhea 31527
MetaNetX MNXR196671
